Enzyme: uracil phosphoribosyltransferase
EC 2.4.2.9
Class: Transferases > Glycosyltransferases > Pentosyltransferases
Systematic name: UMP:diphosphate phospho-alpha-D-ribosyltransferase
Also called: UMP pyrophosphorylase; UPRTase; UMP:pyrophosphate phosphoribosyltransferase; uridine 5'-phosphate pyrophosphorylase; uridine monophosphate pyrophosphorylase; uridylate pyrophosphorylase; uridylic pyrophosphorylase

Reaction:
UMP + diphosphate = uracil + 5-phospho-alpha-D-ribose 1-diphosphate

Reactions in KEGG:
UMP + Diphosphate <=> Uracil + 5-Phospho-alpha-D-ribose 1-diphosphate (R00966)

Substrates:
UMP; diphosphate

Products:
uracil; 5-phospho-alpha-D-ribose 1-diphosphate

Pathways:
Pyrimidine metabolism (map00240)
Metabolic pathways (map01100)

Orthologs:
uracil phosphoribosyltransferase (upp, UPRT, K00761): human UPRT; budding yeast FUR1; Arabidopsis UPP; E. coli upp
pyrimidine operon attenuation protein / uracil phosphoribosyltransferase (pyrR, K02825)

History:
EC 2.4.2.9 created 1961

References:
CRAWFORD I et al. Conversion of uracil and orotate to uridine 5'-phosphate by enzymes in lactobacilli. J Biol Chem 226:1093-101 (1957) PMID:13438895
Flaks JG. Nucleotide synthesis from 5-phosphoribosylpyrophosphate. Methods Enzymol 6:136-158 (1963)
